Relations of Homo sapiens OR10J5 in Comparative Toxicogenomics Database, through Pathway Commons
This database curates links between chemicals and genes. Its gene-to-gene pairs are inferred by rule, often only because both genes are linked to the same chemical, so the cited papers may not show a direct effect.

OR10J5 has its expression controlled by INS [PMID 28628672].
OR10J5 is affected by 3-isobutyl-1-methyl-7H-xanthine [PMID 28628672]; 4,4'-sulfonyldiphenol [PMID 28628672]; CGP 52608 [PMID 28238834]; benzo[a]pyrene [PMID 27901495]; dexamethasone [PMID 28628672]; indometacin [PMID 28628672].
OR10J5 is in a complex with RORA.